Pathway figure: Mechanism of electroacupuncture in inhibiting the activity of astrocytes in the spinal dorsal horn
Paper: Electroacupuncture Inhibits the Activity of Astrocytes in Spinal Cord in Rats with Visceral Hypersensitivity by Inhibiting P2Y1 Receptor-Mediated MAPK/ERK Signaling Pathway. Jingming Zhao, et al. Evid Based Complement Alternat Med. 2020;2020:4956179. PMC7061128, F5

Caption: Schematic diagram of the mechanism of electroacupuncture in inhibiting the activity of astrocytes in the spinal dorsal horn.
